H3C1 (histone cluster 1, H3a)
Signalling relations curated in SPIKE. Organism: Homo sapiens.

Member of: H3 (family)
Interacts with: SETD7 [PMID 12540855]; CBX1 [PMID 11242053]; BPTF [PMID 16728976]; CBX2 [PMID 11242053]; EGFR [PMID 12577067]; SUV39H1 [PMID 11242053]; KDM4A [PMID 16603238]